Kinetic measurements of one enzymatic reaction
Phanerochaete chrysosporium: lignin peroxidase (EC 1.11.1.14).
  forward direction; rate law Michaelis-Menten; pH 3.5; concentration(unknown compound) 2e-07 M, concentration(4-Chlorophenol) 0 to 0.002 M, concentration(H2O2) 0.0003 M, Km(4-Chlorophenol) 0.00032 ± 8e-05 M, kcat 22 ± 2 s^-1
Phanerochaete chrysosporium: lignin peroxidase (EC 1.11.1.14). Source: Mechanistic features of lignin peroxidase-catalyzed oxidation of substituted phenols and 1,2-dimethoxyarenes (PMID 12857756).
  forward direction; rate law Michaelis-Menten; pH 3.5; concentration(H2O2) 1e-06 M, concentration(4-Chlorophenol) 0 to 0.001 M, concentration(unknown compound) 5e-07 M, Km(4-Chlorophenol) 0.00019 ± 7e-05 M, kcat 15 ± 2 s^-1

Reaction: H2O2 + 4-Chlorophenol <-> 2 H2O + Oxidized donor (SABIO-RK)
MetaNetX Reaction: MNXR133100